MNXR164480: reaction in the MetaNetX namespace

Reaction: H(+) + a soluble [acyl-carrier protein] + a (5S,6S,7R,8R,10E,12R,13S)-3-(carboxymethyl)-3,5,6,7,13-pentahydroxy-8,12-dimethyltetradec-10-enoyl-[acp] = an acetyl-[acp] + a (5S,6S,7R,8R,10E,12R,13S)-5,6,7,13-tetrahydroxy-8,12-dimethyl-3-oxotetradec-10-enoyl-[acp] + H2O
Mass and charge balanced.
Compounds:
- H(+) (MNXM1; mnx:PROTON), H, charge 1, SMILES [H+]
- a soluble [acyl-carrier protein] (MNXM740695; metacycM:ACP), C14H25N3O8PS*2, charge -1, SMILES [*]N[C@@H](COP(=O)([O-])OCC(C)(C)[C@@H](O)C(=O)NCCC(=O)NCCS)C([*])=O
- a (5S,6S,7R,8R,10E,12R,13S)-3-(carboxymethyl)-3,5,6,7,13-pentahydroxy-8,12-dimethyltetradec-10-enoyl-[acp] (MNXM743940; metacycM:MupH-Product), C32H54N3O16PS*2, charge -2, SMILES [*]N[C@@H](COP(=O)([O-])OCC(C)(C)[C@@H](O)C(=O)NCCC(=O)NCCSC(=O)CC(O)(CC(=O)[O-])C[C@H](O)[C@H](O)[C@H](O)[C@H](C)C/C=C/[C@@H](C)[C@H](C)O)C([*])=O
- an acetyl-[acp] (MNXM727675; metacycM:ACETYL-ACP), C16H27N3O9PS*2, charge -1, SMILES [*]N[C@@H](COP(=O)([O-])OCC(C)(C)[C@@H](O)C(=O)NCCC(=O)NCCSC(C)=O)C([*])=O
- a (5S,6S,7R,8R,10E,12R,13S)-5,6,7,13-tetrahydroxy-8,12-dimethyl-3-oxotetradec-10-enoyl-[acp] (MNXM743939; metacycM:MupA-Product), C30H51N3O14PS*2, charge -1, SMILES [*]N[C@@H](COP(=O)([O-])OCC(C)(C)[C@@H](O)C(=O)NCCC(=O)NCCSC(=O)CC(=O)C[C@H](O)[C@H](O)[C@H](O)[C@H](C)C/C=C/[C@@H](C)[C@H](C)O)C([*])=O
- H2O (WATER; mnx:WATER), H2O, charge 0, SMILES [H]O[H]
EC numbers: 2.3.3.g

The same reaction in each source database:
- MetaCyc RXN-19850: an acetyl-[acp] + a (5S,6S,7R,8R,10E,12R,13S)-5,6,7,13-tetrahydroxy-8,12-dimethyl-3-oxotetradec-10-enoyl-[acp] + H2O => a (5S,6S,7R,8R,10E,12R,13S)-3-(carboxymethyl)-3,5,6,7,13-pentahydroxy-8,12-dimethyltetradec-10-enoyl-[acp] + a soluble [acyl-carrier protein] + H+
